MNXR203477: reaction in the MetaNetX namespace

Reaction: acetyl-CoA (MNXM1104266) + L-Isoleucyl-tRNA(Ile) (MNXM741224) = N-acetyl-L-isoleucyl-tRNA(Ile) (MNXM1563482) + CoA (MNXM727276)
Not balanced or not checked.
Compounds:
- acetyl-CoA (MNXM1104266; chebi:57288), C23H34N7O17P3S, charge -4, SMILES CC(=O)SCCNC(=O)CCNC(=O)[C@H](O)C(C)(C)COP(=O)([O-])OP(=O)([O-])OC[C@H]1O[C@@H](N2C=NC3=C2N=CN=C3N)[C@H](O)[C@@H]1OP(=O)([O-])[O-]
- L-Isoleucyl-tRNA(Ile) (MNXM741224; biggM:iletrna), C16H24N6O4*, charge 1, SMILES [*]CC1OC(N2C=NC3=C2N=CN=C3N)C(OC(=O)C([NH3+])C(C)CC)C1O
- N-acetyl-L-isoleucyl-tRNA(Ile) (MNXM1563482; rheaG:19780)
- CoA (MNXM727276; chebi:57287), C21H32N7O16P3S, charge -4, SMILES CC(C)(COP(=O)([O-])OP(=O)([O-])OC[C@H]1O[C@@H](N2C=NC3=C2N=CN=C3N)[C@H](O)[C@@H]1OP(=O)([O-])[O-])[C@@H](O)C(=O)NCCC(=O)NCCS

The same reaction in each source database:
- Rhea 81983: L-isoleucyl-tRNA(Ile) + acetyl-CoA = N-acetyl-L-isoleucyl-tRNA(Ile) + CoA + H(+)
